Organism: Homo sapiens

Regulation collected from pathway and interaction resources:
CDK1 (Cyclin-dependent kinase 1) acts on [this gene product] [PhosphoSite, REACH, Sparser; PMID 28602627]
Phosphorylation at Ser110 by CDK1 [PhosphoSite, REACH, Sparser; PMID 28602627]

Intercellular roles and location: intracellular

Target: DEPDC1
Identifier: Q5TB30
Protein name: DEP domain-containing protein 1A